Pathway figure: Effect of DEX on metabolic pathways in sarcoid AMs
Paper: Derangement of Metabolic and Lysosomal Gene Profiles in Response to Dexamethasone Treatment in Sarcoidosis. Jaya Talreja, et al. Front Immunol. 2020;11:779. PMC7235403, F6
Possible Homo sapiens genes, matched automatically to the figure's text: HK2, ALDH7A1, ALDH6A1, AOC2, ALDOA, ENO1, PKM, GLUL, AASS, OAT, SAT1, FAH, ACO1, ACO2, IDH3B, PPARGC1B, ACADS, ABCD1, OGDH, SDHA, MDH2, ACAT2, ACOX3, NDUFA3, NDUFA6, SDHD, UQCRC1, UQCRFS1, UQCRHL, COX6A1, COX6B1, COX8A, COX11

Caption: Effect of DEX on metabolic pathways in sarcoid AMs. The pathway analysis of metabolic DE genes showed that the major pathways affected in DEX-treated sarcoid AMs as compared to untreated sarcoid AMS were: Glycolysis, Citric acid cycle (TCA), Oxidative phosphorylation (OxPhos), β-oxidation of fatty acids and Amino acid (AA) metabolism. DEX-treatment resulted in the downregulation of genes involved in glycolysis, TCA cycle, Oxphos and β-oxidation of fatty acids. Alteration in these pathways suggests that glucose metabolism is decreased; glucose is not being utilized completely to generate energy producing molecules ATP and NADH. Reduced β-oxidation of fatty acids suggests that fatty acids are not being transported and degraded optimally in mitochondria to generate energy. Suboptimal fatty acid oxidation may result in the accumulation of long chain fatty acids and metabolites. The upregulation of genes involved in AA metabolism shows that DEX-treated sarcoid AMs may switch to AA catabolism as a source of energy. AAs catabolism results in the conversion of AAs either to pyruvate or intermediates of TCA cycle for energy production or generation of precursors of glucogenesis and fatty acid synthesis.
